Organism: Homo sapiens
Source: CollecTRI
Content: signed transcription factor to target gene interactions collected from curated and text-mined resources

Activated targets (16):
- HMGA1 (high mobility group AT-hook 1): ExTRI, GEREDB, NTNU curated; PMID 24367622, 9823775
- SPI1 (Spi-1 proto-oncogene): GEREDB, TRRUST; PMID 12592383, 16304050
- IL4 (interleukin 4): CytReg, ExTRI, GEREDB, NTNU curated; PMID 11781715, 26840450, 7989759
- IL2 (interleukin 2): CytReg, ExTRI, GEREDB, NTNU curated; PMID 11781715, 1620122, 21832163, 2204815, 7931079, 7989759, 8977179
- HLA-DRA (major histocompatibility complex, class II, DR alpha): ExTRI, NTNU curated, TRRUST; PMID 7629508, 9823775
- TK1 (thymidine kinase 1): TRRUST; PMID 15831936
- IL3 (interleukin 3): CytReg; PMID 8454603
- MUCL1 (mucin like 1): ExTRI, GEREDB, NTNU curated; PMID 16720387
- CCR5 (C-C motif chemokine receptor 5): GEREDB; PMID 11071893
- IL5 (interleukin 5): CytReg, TRRUST; PMID 10491186, 11509003
- CSN2 (casein beta): GEREDB; PMID 17285328
- NOS1 (nitric oxide synthase 1): ExTRI, GEREDB; PMID 8943269, 9878805
- RETN (resistin): ExTRI, GEREDB; PMID 17107342
- ETS1 (ETS proto-oncogene 1, transcription factor): ExTRI, NTNU curated; PMID 8247540
- BCL2 (BCL2 apoptosis regulator): ExTRI, GEREDB, NTNU curated; PMID 16186795
- CRISP3 (cysteine rich secretory protein 3): ExTRI, NTNU curated; PMID 8887646

Repressed targets (2):
- IVL (involucrin): ExTRI, GEREDB, NTNU curated; PMID 15120610, 9870616
- TH (tyrosine hydroxylase): ExTRI, GEREDB; PMID 7908738, 8672399

Targets with no sign in the literature, counted as activated by default (32):
- HLA-DOB (major histocompatibility complex, class II, DO beta): ExTRI, TRRUST; PMID 12938212
- SYN1 (synapsin I): ExTRI, GEREDB; PMID 9427500
- RPN1 (ribophorin I): ExTRI; PMID 7885824
- CR2 (complement C3d receptor 2): ExTRI; PMID 1534100, 7680653
- IGHM (immunoglobulin heavy constant mu): ExTRI; PMID 15682441
- SPIB (Spi-B transcription factor): TRRUST; PMID 24801987
- IL5RA (interleukin 5 receptor subunit alpha): ExTRI; PMID 18250192
- HBB (hemoglobin subunit beta): ExTRI, GEREDB, TRRUST; PMID 2302733, 2853685
- BTK (Bruton tyrosine kinase): ExTRI; PMID 8577772
- EMC10 (ER membrane protein complex subunit 10): ExTRI, NTNU curated; PMID 17242186
- NGF (nerve growth factor): ExTRI; PMID 1381354
- SNAP25 (synaptosome associated protein 25): ExTRI, GEREDB; PMID 9427500
- CD36 (CD36 molecule (CD36 blood group)): ExTRI; PMID 11937630
- SLC26A3 (solute carrier family 26 member 3): ExTRI; PMID 1560002, 9823775
- PDCD1LG2 (programmed cell death 1 ligand 2): ExTRI; PMID 19710692
- TGFA (transforming growth factor alpha): ExTRI; PMID 10433239, 11036938
- ID2 (inhibitor of DNA binding 2): TRRUST; PMID 24801987
- SLC22A2 (solute carrier family 22 member 2): ExTRI; PMID 17314196, 8129727, 8672399
- SYK (spleen associated tyrosine kinase): ExTRI; PMID 24688485
- IFNG (interferon gamma): ExTRI; PMID 7629508
- GNRH1 (gonadotropin releasing hormone 1): ExTRI; PMID 11036938
- YWHAB (tyrosine 3-monooxygenase/tryptophan 5-monooxygenase activation protein beta): ExTRI; PMID 15252056
- H2AC19 (H2A clustered histone 19): ExTRI; PMID 8645173
- NOS2 (nitric oxide synthase 2): ExTRI; PMID 19279235, 9878805
- ITGAX (integrin subunit alpha X): ExTRI; PMID 9190935, 9250811
- SFRP2 (secreted frizzled related protein 2): ExTRI; PMID 16077992
- TSPOAP1 (TSPO associated protein 1): ExTRI; PMID 7989759
- SPP1 (secreted phosphoprotein 1): TRRUST; PMID 11126367
- PENK (proenkephalin): ExTRI; PMID 11036938
- H2BC11 (H2B clustered histone 11): ExTRI; PMID 2123291, 2532066
- CSF3 (colony stimulating factor 3): CytReg, ExTRI; PMID 21114628
- LY6E (lymphocyte antigen 6 family member E): ExTRI, NTNU curated; PMID 10395674

Transcription factor: POU2F2 (POU class 2 homeobox 2)
